hygromycin B biosynthesis

Organisms with evidence: Niallia circulans, Streptomyces fradiae, Streptomyces kanamyceticus
Source: MetaCyc
The source copy stores no step order; order and directions below are inferred from shared metabolites.

Identifier: PWY-8367
Pathway class: Antibiotic Biosynthesis
Expected taxonomic range: Bacteria

Reaction steps:
1. D-glucopyranose 6-phosphate => 2-deoxy-L-scyllo-inosose + phosphate (EC 4.2.3.124; RXN-13116)
   enzyme: 2-deoxy-scyllo-inosose synthase [Bacillus circulans], encoded by btrC (Q9S5E2); cofactors: NAD+, Co2+
   enzyme: 2-deoxy-scyllo-inosose synthase [Streptomyces fradiae], encoded by neoC (Q53U19); cofactors: NADH, Co2+
   enzyme: 2-deoxy-scyllo-inosose synthase [Streptomyces kanamyceticus], encoded by kanC (Q6L738); cofactors: NAD+, Co2+
2. L-glutamine + 2-deoxy-L-scyllo-inosose <=> 2-oxoglutaramate + 2-deoxy-scyllo-inosamine (EC 2.6.1.100; RXN-13117)
   enzyme: L-glutamine:2-deoxy-scyllo-inosose aminotransferase [Streptomyces kanamyceticus], encoded by kanB (Q6L739)
   enzyme: L-glutamine:2-deoxy-scyllo-inosose aminotransferase [Bacillus circulans], encoded by btrR (Q8G8Y2); cofactors: pyridoxal 5'-phosphate
   enzyme: L-glutamine:2-deoxy-scyllo-inosose aminotransferase [Streptomyces fradiae], encoded by neoB (Q53U20); cofactors: pyridoxal 5'-phosphate
3. 2-deoxy-scyllo-inosamine + NAD(P)+ => 3-amino-2,3-dideoxy-scyllo-inosose + NAD(P)H + H+ (EC 1.1.1.329; RXN-13118)
   enzyme: 2-deoxy-scyllo-inosamine dehydrogenase [Streptomyces fradiae], encoded by neoA (Q53U21); cofactors: Zn2+
   enzyme: 2-deoxy-scyllo-inosamine dehydrogenase [Streptomyces kanamyceticus], encoded by kanE (Q6L743)
4. L-glutamine + 3-amino-2,3-dideoxy-scyllo-inosose <=> 2-oxoglutaramate + 2-deoxystreptamine (EC 2.6.1.101; RXN-13119)
   enzyme: L-glutamine:5-amino-2,3,4-trihydroxycyclohexanone aminotransferase [Streptomyces kanamyceticus], encoded by kanB (Q6L739)
   enzyme: L-glutamine:5-amino-2,3,4-trihydroxycyclohexanone aminotransferase [Bacillus circulans], encoded by btrR (Q8G8Y2)
   enzyme: L-glutamine:5-amino-2,3,4-trihydroxycyclohexanone aminotransferase [Streptomyces fradiae], encoded by neoB (Q53U20); cofactors: pyridoxal 5'-phosphate
5. S-adenosyl-L-methionine + 2-deoxystreptamine => hyosamine + S-adenosyl-L-homocysteine + H+ (EC 2.1.1.-; RXN-23148)
   enzyme: 2-deoxystreptamine N-methyltransferase, gene not recorded
6. UDP-α-D-galactose + hyosamine => 3-N-methylgalacamine + UDP + H+ (EC 2.4.1.-; RXN-23143)
   enzyme: hyosamine galactosyltransferase, gene not recorded
7. UDP-α-D-galactose + 2-deoxystreptamine => galacamine + UDP + H+ (EC 2.4.1.-; RXN-23147)
   enzyme: 2-deoxystreptamine galactosyltransferase, gene not recorded
   follows step 4
8. S-adenosyl-L-methionine + galacamine => 3-N-methylgalacamine + S-adenosyl-L-homocysteine + H+ (EC 2.1.1.-; RXN-23144)
   enzyme: galacamine 3-N-methyltransferase, gene not recorded
9. 3-N-methylgalacamine => 3-N-methyltalamine (RXN-23141)
   enzyme: 3-N-methylgalacamine C-2'-epimerase, gene not recorded
   follows step 6
10. D-sedoheptulose 7-phosphate => D-glycero-D-galacto-heptose 7-phosphate (EC 5.3.1.-; RXN-23154)
   enzyme: phosphoheptose isomerase (D-glycero-D-galacto-heptose 7-phosphate-forming), gene not recorded
11. D-glycero-D-galacto-heptose 7-phosphate + ATP => D-glycero-alpha-D-galacto-heptose 1,7-bisphosphate + ADP + H+ (EC 2.7.1.-; RXN-23153)
   enzyme: heptose-(7-phosphate)-1-phosphotransferase, gene not recorded
12. D-glycero-alpha-D-galacto-heptose 1,7-bisphosphate + H2O => D-glycero-alpha-D-galacto-heptose 1-phosphate + phosphate (EC 3.1.3.-; RXN-23152)
   enzyme: heptose 1,7-bisphosphate phosphatase, gene not recorded
13. D-glycero-alpha-D-galacto-heptose 1-phosphate + ATP + H+ => ADP-D-glycero-alpha-D-galacto-heptose + diphosphate (RXN-23151)
   enzyme: NDP-heptose synthase, gene not recorded
14. ADP-D-glycero-alpha-D-galacto-heptose + NADP+ => ADP-6''-oxo-D-glycero-alpha-D-galacto-heptose + NADPH + H+ (EC 1.1.1.-; RXN-23150)
   enzyme: NDP-heptose C-6''-dehydrogenase, gene not recorded
15. ADP-6''-oxo-D-glycero-alpha-D-galacto-heptose + L-glutamate <=> ADP-6''-amino-6''-deoxy-D-glycero-alpha-D-galacto-heptose + 2-oxoglutarate (EC 2.6.1.-; RXN-23149)
   enzyme: NDP-heptose C-6''-aminotransferase, gene not recorded
16. 3-N-methyltalamine + ADP-6''-amino-6''-deoxy-D-glycero-alpha-D-galacto-heptose => hygromycin C + ADP + H+ (RXN-23140)
   enzyme: ADP-6''-amino-6''-deoxy-D-glycero-alpha-D-galacto-heptose:3-N-methyltalamine 6''-amino-6''-deoxy-D-glycero-alpha-D-galacto-heptosyltranferase, gene not recorded
   follows step 9
17. hygromycin C + oxygen + 2-oxoglutarate => hygromycin-B + H2O + succinate + CO2 (EC 1.14.20.-; RXN-23139)
   enzyme: hygromycin B synthase, gene not recorded

Genes (8): btrC, neoC, kanC, kanB, btrR, neoB, neoA, kanE
